Lev-EIIBCD-phosphate (cpd16172) in ModelSEED biochemistry

Formed in:
- Lev-EIIBCD + Lev-EIIA-phosphate <=> Lev-EIIBCD-phosphate + Lev-EIIA (rxn11121)
Consumed in:
- D-Fructose [outside] + Lev-EIIBCD-phosphate [inside] <=> D-fructose-6-phosphate [inside] + Lev-EIIBCD [inside] (rxn11096)
- D-Mannose [inside] + Lev-EIIBCD-phosphate [outside] <=> D-mannose-6-phosphate [outside] + Lev-EIIBCD [outside] (rxn11143)